Candidate Homo sapiens genes, from OCR of the figure and alias matching: TLR2, MYD88, TLR9, TLR3, MAVS, IRF3, IRF7, MAPKAP1
Candidate Mus musculus genes, from OCR of the figure and alias matching: Tlr2, Myd88, Tlr9, Tlr3, Mavs, Irf3, Irf7, Mapkap1

Caption: Activation of antiviral and proinflammatory responses during HSV infections. HSV is recognized by cells through several mechanisms. (i) Virus-receptor interactions can induce intracellular signal transduction leading to cytokine expression. Potential recognition receptors include TLR2 and the virus entry mediators HVEM. (ii) Viral genomic DNA is recognized by TLR9 and a DNA receptor in the cytoplasm, including RNA polymerase III. (iii) Accumulating of viral dsRNA during viral replication is potentially sensed through several mechanisms, including TLR3 and the RLRs. (iv) Recognition of the virus results in activated signalling pathways, such as the MAPK pathway (AP-1), NF-κB and IRF3/7 regulating the expression of IFN-β and other cytokines.
Paper: Activation and Evasion of Innate Antiviral Immunity by Herpes Simplex Virus. Jesper Melchjorsen, et al. Viruses. 2009 Dec;1(3):737-759. PMC3185509, F1
Pathway figure: Activation of antiviral and proinflammatory responses during HSV infections
